(2E,6E)-farnesyl diphosphate = (1R,4R,5S)-acoradiene + diphosphate
Rhea reaction RHEA:77071

Left side:
- (2E,6E)-farnesyl diphosphate [2-trans,6-trans-farnesyl diphosphate(3−)]: CHEBI:175763; formula C15H25O7P2, charge -3; SMILES CC(C)=CCC/C(C)=C/CC/C(C)=C/COP(=O)([O-])OP(=O)([O-])[O-]
Right side:
- (1R,4R,5S)-acoradiene: CHEBI:194028; formula C15H24, charge 0; SMILES C=C(C)[C@H]1CC[C@@H](C)[C@]12CC=C(C)CC2
- diphosphate [diphosphate(3−)]: CHEBI:33019; formula HO7P2, charge -3; SMILES O=P([O-])([O-])OP(=O)([O-])O
Reaction SMILES (left to right): CC(C)=CCC/C(C)=C/CC/C(C)=C/COP(=O)([O-])OP(=O)([O-])[O-]>>C=C(C)[C@H]1CC[C@@H](C)[C@]12CC=C(C)CC2.O=P([O-])([O-])OP(=O)([O-])O
Status: approved, chemically balanced.

Enzymes curated in Swiss-Prot (1 proteins, 1 organisms):
- Aspergillus flavus (strain ATCC 200026 / FGSC A1120 / IAM 13836 / NRRL 3357 / JCM 12722 / SRRC 167): flvE, Terpene cyclase flvE (B8NHE0; physiological direction left-to-right; experimental; PMID:31885262)

Literature: PMID:31885262
